Complex: BOL1-GRX5 iron-sulfur cluster assembly complex
Organism: Saccharomyces cerevisiae S288C
Complex Portal accession: CPX-6928
Also called: BOL1-GRX5 Fe-S cluster assembly complex; Monothiol iron-sulfur assembly complex, BOL1-GRX5; Class II iron-sulfur assembly complex, BOL1-GRX5
Assembly: Heterodimer

Reversibly binds [2Fe-2S] clusters and appears to play a role in Fe-S cluster assembly and trafficking, and in transferring an intact [2Fe-2S] cluster to an apo acceptor protein. Active in the nucleo-cytoplasmic compartments.

Properties: [2Fe-2S]-bridged heterocomplex with GRX5 providing two Cys ligands from the Cys-Gly-Phe-Ser (CGSF) active site and one glutathione molecule. BOL1 provides an invariant His which serves as a cluster ligand.

Gene Ontology: mitochondrion (GO:0005739); iron-sulfur cluster assembly complex (GO:1990229); iron-sulfur cluster assembly (GO:0016226); intracellular iron ion homeostasis (GO:0006879)

Components:
1. glutathione (CHEBI:16856), 1 copy
2. di-mu-sulfido-diiron(2+) (CHEBI:33737), 1 copy
3. GRX5 (Monothiol glutaredoxin-5, mitochondrial, UniProt Q02784), 1 copy
4. BOL1 (BolA-like protein 1, UniProt Q3E793), 1 copy

Evidence: biological system reconstruction evidence based on paralogy evidence used in manual assertion (ECO:0005546)
References: PMID 32910989, PMID 27532773